# TRIM42
Type: protein
Organism: Homo sapiens
Identifier: Q8IWZ5
Protein name: Tripartite motif-containing protein 42

Curated causal relations that act on it:
Ub:E2 (complex: E2 conjugating enzyme, Ubiquitin) up-regulates the activity of TRIM42 by ubiquitination.
  Evidence (PMID 34199813; Homo sapiens): The ubiquitination process is mediated sequentially by three classes of enzymes consisting of a Ub-activating enzyme E1, a Ub-conjugating enzyme E2, and a Ub ligase E3. Ub is first activated by E1 in an adenosine 5′-triphosphate (ATP)-dependent manner t